Impact of natural compounds targeting PD-1/PD-L1 on various signaling pathways
Role of PD-1/PD-L1 signaling axis in oncogenesis and its targeting by bioactive natural compounds for cancer immunotherapy. Yogesh Godiyal, et al. Mil Med Res. 2024;11(NA). PMC11654217, F5

Impact of natural compounds targeting PD-1/PD-L1 on various signaling pathways. AMP adenosine monophosphate, ATP adenosine triphosphate, ERK extracellular signal-related kinases, HIF-1α hypoxia-inducible factor 1-α, IFN-γ interferon-γ, JAK Janus kinase, KRAS Kirsten rat sarcoma viral oncogene homologue, mTOR mammalian target of rapamycin, NF-κB nuclear factor-κB, PD-1 programmed cell death protein 1, PD-L1 programmed cell death ligand 1, RTK receptor tyrosine kinase, STAT signal transducer and activator of transcription, Syk spleen associated tyrosine kinase, TLR Toll-like receptors, GPX glutathione peroxidase, PTEN phosphatase and TENsin homolog deleted on chromosome 10, PI3K phosphoinositide 3-kinase, TSC tuberous sclerosis complex, MKK mitogen-activated protein kinase, MAPK mitogen-activated protein kinase, HSP27 heat shock protein 27, GM-CSF granulocyte–macrophage colony-stimulating factor, TGF transforming growth factor, IL interleukin, CD cluster of differentiation, TCR T cell receptor, PPi protein protein interactions, E enzyme, EGCG epigallocatechin gallate, IκB inhibitor of nuclear factor-κB, IKK inhibitor of nuclear factor-κB kinase, Rheb Ras homolog enriched in brain, VEGF vascular endothelial growth factor, Src Src kinase, Sck C-terminal Src kinase, VRAP VEGF receptor associated protein

Candidate Homo sapiens genes, from OCR of the figure and alias matching: GPX4, PTEN, SRC, KRAS, CD4
